Other amino acid metabolism in Lacticaseibacillus casei BL23
Subsystem of Koduru2022 - Lactobacillus casei BL23 (BioModels MODEL2210190002), a genome-scale metabolic model of Lacticaseibacillus casei BL23. It holds 7 reactions and 6 genes.

1. glutamate racemase, EC 5.1.1.3
   D-Glutamate <=> L-Glutamate  (cytoplasm)
   Genes: COBRAProtein284

2. aspartate 4-decarboxylase, EC 4.1.1.11
   L-Aspartate + H+ => L-Alanine + CO2  (cytoplasm)
   Genes: COBRAProtein694

3. alanine racemase, EC 5.1.1.1
   L-Alanine <=> D-Alanine  (cytoplasm)
   Genes: COBRAProtein88

4. D alanine D alanine ligase reversible, EC 6.3.2.4
   2 D-Alanine + ATP <=> ADP + D Alanyl D alanine + H+ + Phosphate  (cytoplasm)
   Genes: COBRAProtein87

5. D-alanine-D-lactate ligase (reversible), EC 6.1.2.1
   D-Alanine + ATP + D-Lactate <=> ADP + D-Alanyl-D-lactate + Phosphate  (cytoplasm)
   Genes: COBRAProtein87

6. UDP-N-acetylmuramoyl-L-alanine synthetase, EC 6.3.2.8
   L-Alanine + ATP + UDP-N-acetylmuramate => ADP + H+ + Phosphate + UDP-N-acetylmuramoyl-L-alanine  (cytoplasm)
   Genes: COBRAProtein520

7. UDP-N-acetylmuramoyl-L-alanyl-D-glutamate synthetase, EC 6.3.2.9
   ATP + D-Glutamate + UDP-N-acetylmuramoyl-L-alanine => ADP + H+ + Phosphate + UDP-N-acetylmuramoyl-L-alanyl-D-glutamate  (cytoplasm)
   Genes: COBRAProtein519

Genes: COBRAProtein87, COBRAProtein88, COBRAProtein284, COBRAProtein519, COBRAProtein520, COBRAProtein694